Prefoldin co-chaperone complex
Organism: Homo sapiens
Complex Portal accession: CPX-6149
Also called: PFD module
Assembly: Heterohexamer

Co-chaperone that works together with HSP90 in the activation and assembly of several macromolecular complexes. It binds specifically to cytosolic CCT complex (CPX-6030) and transfers target proteins to it.

Properties: Heterohexameric complex displaying a jellyfish-like structure, consisting of six different subunits (PFDN1-6): two alpha subunits (PFDN3/VBP1 and PFDN5) and four beta subunits (PFDN1, PFDN2, PFDN4, and PFDN6). From the perspective of spatial structure, 'jellyfish' is composed of double beta barrels and six slender tentacle-shaped coils that have hydrophobic amino acid residues at the distal end to bind unnatural proteins.

Gene Ontology: prefoldin complex (GO:0016272); protein folding chaperone (GO:0044183); protein folding (GO:0006457)

Components:
PFDN6 (Prefoldin subunit 6, UniProt O15212), 1 copy
PFDN1 (Prefoldin subunit 1, UniProt O60925), 1 copy
VBP1 (Prefoldin subunit 3, UniProt P61758), 1 copy
PFDN5 (Prefoldin subunit 5, UniProt Q99471), 1 copy
PFDN4 (Prefoldin subunit 4, UniProt Q9NQP4), 1 copy
PFDN2 (Prefoldin subunit 2, UniProt Q9UHV9), 1 copy

Reactome: R-HSA-390452
Evidence: biological system reconstruction evidence based on inference from background scientific knowledge used in manual assertion (ECO:0005547)
References: PMID 32699605, PMID 31738558